OptFlux repository model iAbaylyiV4: dissimilatory sulfate reduction I (to hydrogen sufide))
Organism: Acinetobacter baylyi ADP1
2 reactions and 3 genes.
The model file names no subsystems; reactions are grouped by the subsystem or pathway that their identifiers have in BiGG, VMH, KEGG or MetaCyc, so a group may be only a fragment of its pathway.

- so42- + atp <-> pyrophosphate + aps in the cytosol. sulfate adenylyltransferase, encoded by cysN [ACIAD1073] and cysD [ACIAD1072].
- reduced thioredoxin + aps -> oxidized thioredoxin + so3-2 + amp in the cytosol. adenylylsulfate reductase, encoded by ACIAD_RS03850 [ACIAD0833].

Genes: cysN, cysD, ACIAD_RS03850